SRC (SRC proto-oncogene, non-receptor tyrosine kinase) (part 3 of 3)
Homo sapiens, CollecTRI2

Regulator class: candidate transcription cofactor
Content: signed links from curated resources and from text mining of abstracts (ExTRI2); counts in brackets are statements of an increase or a decrease

Activated targets, continued:
- TRAF3: ExTRI2 (2 up, 0 down); PMID 9171352
- TRIM28: ExTRI2; PMID 19632164
- TRIM50: ExTRI2; PMID 31176697
- TRPA1: ExTRI2; PMID 24975826
- TRPC3: ExTRI2 (2 up, 0 down); PMID 15271991, 16407161
- TRPC6: ExTRI2; PMID 23195071, 14761972, 30293571
- TRPM8: ExTRI2 (2 up, 0 down); PMID 31729029
- TRPV1 (transient receptor potential cation channel subfamily V member 1): ExTRI2; PMID 35900227
- TRPV4: ExTRI2; PMID 15988590
- TWIST1: ExTRI2 (9 up, 2 down); PMID 18353781, 26515594, 24369899, 27654855, 37870977, 33609273, 35117405, 31554180 and 1 more
- TWIST2 (twist family bHLH transcription factor 2): ExTRI2 (2 up, 0 down); PMID 27654855, 26515594
- TXK: ExTRI2 (6 up, 1 down); PMID 23734224, 17200117, 17533370, 16849545, 16076903, 21056031, 8791285, 7687570
- TYMS: ExTRI2 (3 up, 0 down); PMID 26416450
- UBE2C: ExTRI2; PMID 21593191
- ULK1: ExTRI2; PMID 27372519
- USP8: ExTRI2; PMID 23333852
- VAV1: ExTRI2 (2 up, 0 down); PMID 15866884, 16434390, 21979919, 28930674
- VAV2: ExTRI2 (7 up, 1 down); PMID 12810717, 15254245, 19755152, 28278510, 34374463, 11262396, 18463161, 11389443 and 1 more
- VCAM1: ExTRI2 (19 up, 0 down); PMID 16317091, 12105209, 23153039, 26173590, 18182168, 24628691, 26071554, 34427969 and 4 more
- VDR: ExTRI2 (2 up, 0 down); PMID 12893881, 15225784
- VEGFA: ExTRI2 (79 up, 10 down); PMID 15735682, 7540725, 23359392, 9422768, 10473101, 16163059, 18408167, 21062896 and 55 more
- VEGFC (vascular endothelial growth factor C): ExTRI2 (12 up, 2 down); PMID 24048742, 27383632, 27082851, 27229532, 30790501, 20370688, 14744769, 16570043 and 1 more
- VGF: ExTRI2; PMID 8497245
- VIM: ExTRI2 (7 up, 1 down); PMID 37288779, 31181623, 36446524, 31286874, 29925404, 35044086, 15797859, 37870977 and 5 more
- VLDLR (very low density lipoprotein receptor): ExTRI2; PMID 15808840
- VWF: ExTRI2; PMID 29930000
- WASL: ExTRI2 (2 up, 0 down); PMID 27685868, 15169891, 33614634
- WNK1: ExTRI2; PMID 19739668
- XIAP: ExTRI2 (2 up, 0 down); PMID 29769618, 21622145
- YAP1: ExTRI2 (22 up, 3 down); PMID 27013234, 29163769, 32466572, 33850322, 26216901, 28754671, 35999654, 35918345 and 14 more
- YBX1: ExTRI2 (2 up, 0 down); PMID 24378923
- YES1: ExTRI2 (2 up, 0 down); PMID 10833396, 17991872
- YTHDF2: ExTRI2 (2 up, 0 down); PMID 33420027
- ZAP70: ExTRI2; PMID 7852351, 7781602
- ZDHHC3: ExTRI2; PMID 27247265
- ZEB1: ExTRI2 (4 up, 0 down); PMID 29052277, 26455323, 33328637
- ZEB2: ExTRI2 (3 up, 1 down); PMID 29052277, 17043655, 20705589

Repressed targets (179):
- ABCB4: ExTRI2; PMID 20107068
- ACSL4 (acyl-CoA synthetase long chain family member 4): ExTRI2; PMID 28972104
- AGER: ExTRI2; PMID 18452184
- AGTR1: ExTRI2 (0 up, 2 down); PMID 18172057, 15498833
- AKAP12: ExTRI2 (0 up, 12 down); PMID 20568114, 18593908, 17626016, 9350056, 9744295, 16638134, 22710722, 9885289 and 3 more
- ALPP: ExTRI2; PMID 22274864
- ANGPT2: ExTRI2; PMID 24412374
- APOA1: ExTRI2; PMID 27896567
- ARF6: ExTRI2 (0 up, 3 down); PMID 19164586, 23453597
- ARG1: ExTRI2; PMID 21220696
- ARHGAP35: ExTRI2; PMID 10781817
- ARHGDIB: ExTRI2; PMID 19321744, 31075185
- ARHGEF26: ExTRI2; PMID 27437949
- ATF3 (activating transcription factor 3): ExTRI2 (1 up, 1 down); PMID 20351107, 25400120
- ATG3: ExTRI2; PMID 28099155
- ATM: ExTRI2 (3 up, 1 down); PMID 30224064, 24634213
- ATP2A2: ExTRI2; PMID 15829561
- BAK1: ExTRI2; PMID 19010820
- BAX: ExTRI2 (3 up, 3 down); PMID 23592961, 22977565, 23726918, 19010820, 37452081
- BBC3: ExTRI2 (0 up, 3 down); PMID 29227280, 31078737
- BCL2L11 (BCL2 like 11): ExTRI2 (2 up, 8 down); PMID 20332114, 30291461, 24239173, 29651879, 36672327, 24434513
- BGLAP: ExTRI2 (5 up, 5 down); PMID 17218095, 19563782, 17786964, 24841674, 12481024, 11038178
- CA9: ExTRI2 (5 up, 1 down); PMID 20127031
- CACNA1E: ExTRI2; PMID 24688019
- CASP3: ExTRI2 (1 up, 1 down); PMID 26919896, 29651879
- CASP8: ExTRI2 (1 up, 2 down); PMID 34050696, 17224200, 25537896, 27465556
- CD40: ExTRI2 (2 up, 1 down); PMID 29294050
- CDH1: ExTRI2 (11 up, 28 down); PMID 22652764, 25163517, 37243482, 12134161, 28415724, 22252131, 20705589, 21716326 and 43 more
- CDK2: ExTRI2 (2 up, 1 down); PMID 16530387, 17254967
- CDKN1B: ExTRI2 (8 up, 8 down); PMID 23448150, 30446625, 24479887, 23615537, 23424995, 16530387, 26056802, 19112177 and 6 more
- CDKN3: ExTRI2 (0 up, 2 down); PMID 25173936
- CEBPA: ExTRI2; PMID 26598521
- CEBPD: ExTRI2 (0 up, 2 down); PMID 22037769
- CFL1: ExTRI2 (1 up, 1 down); PMID 22120634, 31468584, 27842221
- CHAF1A: ExTRI2; PMID 27872192
- CHAF1B (chromatin assembly factor 1 subunit B): ExTRI2; PMID 27872192
- CHEK1: ExTRI2 (0 up, 2 down); PMID 24634213
- CHRNE: ExTRI2; PMID 10531446
- CLDN3: ExTRI2; PMID 28528309
- COL1A1: ExTRI2 (1 up, 1 down); PMID 26696895, 18438865
- CORO1A: ExTRI2 (0 up, 2 down); PMID 18434386
- CSK: ExTRI2 (1 up, 1 down); PMID 7683128, 19204913, 7529760, 19244618, 16213197
- CTNND1: ExTRI2 (1 up, 2 down); PMID 24121272, 17175391, 20595387, 22201829, 8660921, 10024525, 9844106, 11382764 and 3 more
- CTSC: ExTRI2; PMID 30596522
- CTSS: ExTRI2 (1 up, 1 down); PMID 30185799
- CYP17A1: ExTRI2 (1 up, 4 down); PMID 15711029, 17121866, 20980388, 18642057
- CYP7A1 (cytochrome P450 family 7 subfamily A member 1): ExTRI2 (1 up, 1 down); PMID 20371703, 16891307
- DCT: ExTRI2; PMID 30816523
- DCTN6: ExTRI2 (5 up, 7 down); PMID 23448150, 30393128, 22543583, 23142123, 22843228, 17254967, 16530387, 23996077 and 5 more
- DLC1: ExTRI2 (1 up, 2 down); PMID 31308216, 18573916, 34862367
- EFNA2: ExTRI2; PMID 19181669
- EGLN1: ExTRI2; PMID 21335603
- EIF4EBP1 (eukaryotic translation initiation factor 4E binding protein 1): ExTRI2 (1 up, 3 down); PMID 21784851, 26061184, 15923620
- EMD: ExTRI2; PMID 35362531, 19789182
- ERBB4: ExTRI2; PMID 23230144
- EREG: ExTRI2; PMID 22658320
- ESR2: ExTRI2; PMID 15862947
- ETV1: ExTRI2; PMID 32029440
- ETV5: ExTRI2; PMID 32029440
- EZR: ExTRI2 (1 up, 1 down); PMID 21666723, 25867068, 32315081, 25231728, 15378755, 15647376
- FABP4: ExTRI2; PMID 30755372
- FAT4 (FAT atypical cadherin 4): ExTRI2 (0 up, 3 down); PMID 25679223
- FGFR2: ExTRI2 (1 up, 1 down); PMID 21152424, 19487280, 19204913
- FGFR3: ExTRI2 (1 up, 1 down); PMID 21383697
- FGR: ExTRI2; PMID 21300758
- FHL1: ExTRI2 (2 up, 3 down); PMID 16452211, 18422756, 29434030
- FIP1L1 (factor interacting with PAPOLA and CPSF1): ExTRI2; PMID 25761934
- FUNDC1: ExTRI2; PMID 37793899
- FXN: ExTRI2 (0 up, 3 down); PMID 25948553
- FZD1: ExTRI2; PMID 25391905
- GCK: ExTRI2 (1 up, 1 down); PMID 27042268
- GJA1: ExTRI2 (10 up, 12 down); PMID 28203706, 36240973, 19760188, 36841274, 33641073, 17956757, 14681029, 30635549 and 22 more
- GJB1: ExTRI2 (1 up, 3 down); PMID 20681653, 17016607, 16596211
- GLUL (glutamate-ammonia ligase): ExTRI2; PMID 30323740
- GPX1: ExTRI2 (0 up, 3 down); PMID 31801023
- GRIA1: ExTRI2 (2 up, 1 down); PMID 29712570, 29422059
- GRIN3A: ExTRI2; PMID 23447623
- GRK6: ExTRI2 (0 up, 2 down); PMID 23497290
- GUCY2C: ExTRI2; PMID 19620276
- HIPK2: ExTRI2; PMID 24196445
- HNRNPK: ExTRI2; PMID 16854432
- HOXD10: ExTRI2 (0 up, 2 down); PMID 20843787
- HSPA8: ExTRI2; PMID 10891381
- IFNG: ExTRI2; PMID 35069853
- ING1: ExTRI2; PMID 23585863
- INPP5D: ExTRI2; PMID 20304029
- INS (insulin): ExTRI2; PMID 20232313
- IRF5: ExTRI2 (1 up, 1 down); PMID 20351107
- IRF7: ExTRI2; PMID 19994902
- IRS1 (insulin receptor substrate 1): ExTRI2 (2 up, 2 down); PMID 17646573, 15802620, 14764634
- JUNB: ExTRI2 (1 up, 3 down); PMID 1630451, 9019156, 8913265
- KCNA4: ExTRI2; PMID 12223544
- KCNA5: ExTRI2 (0 up, 2 down); PMID 10884308, 12223544
- KCNJ1: ExTRI2 (0 up, 7 down); PMID 12217858, 21278776, 19706464, 12556363, 15075184, 11114300, 34054566, 23165113
- KCNMA1: ExTRI2 (0 up, 3 down); PMID 12391293
- KRT14: ExTRI2 (1 up, 2 down); PMID 8780887, 25051199
- LATS2: ExTRI2; PMID 33368671
- LRP6: ExTRI2 (0 up, 2 down); PMID 25391905
- MAP1LC3B: ExTRI2; PMID 28099155
- MBP: ExTRI2 (1 up, 1 down); PMID 23797152, 12682013
- MICA: ExTRI2; PMID 28154561
- MIR126: ExTRI2; PMID 19767772
- MIR186: ExTRI2; PMID 29730230
- MIR203A: ExTRI2; PMID 27028864
- MIR206: ExTRI2 (0 up, 3 down); PMID 27826039, 28666102
- MIR27B: ExTRI2; PMID 26473412
- MIR326: ExTRI2 (0 up, 3 down); PMID 25212831, 29658350
- MIR34A: ExTRI2 (0 up, 3 down); PMID 38085735, 25396727, 26676753
- MIR381: ExTRI2; PMID 27229532
- MIR99A: ExTRI2; PMID 21383697
- MMP11 (matrix metallopeptidase 11): ExTRI2; PMID 15509588
- MPO: ExTRI2; PMID 24956528
- MYOD1: ExTRI2; PMID 2115425
- NFATC1: ExTRI2 (1 up, 1 down); PMID 20037154, 26841172, 31972221
- NR0B2: ExTRI2 (2 up, 1 down); PMID 12972574, 21172343
- OCLN: ExTRI2 (0 up, 6 down); PMID 24431214, 25471013, 19591825, 37506521, 25470344
- PAG1 (phosphoprotein membrane anchor with glycosphingolipid microdomains 1): ExTRI2 (0 up, 4 down); PMID 21388951, 18498747, 18538730
- PAK1: ExTRI2 (1 up, 1 down); PMID 22078298, 23539525
- PAWR: ExTRI2 (0 up, 4 down); PMID 21910008, 37034206
- PBK: ExTRI2 (1 up, 1 down); PMID 27016416
- PDP1: ExTRI2 (0 up, 4 down); PMID 26848621
- PELP1: ExTRI2; PMID 21184269
- PKM: ExTRI2; PMID 36928396
- PLAT: ExTRI2 (1 up, 1 down); PMID 26945908, 33149280, 30144071
- PLEKHO1: ExTRI2; PMID 36347273
- PODN: ExTRI2; PMID 9208385
- PPARG: ExTRI2 (0 up, 2 down); PMID 30755372
- PPM1A: ExTRI2; PMID 21829547
- PPP2CA: ExTRI2; PMID 20450893
- PRKCB (protein kinase C beta): ExTRI2; PMID 15601623
- PRL (prolactin): ExTRI2 (3 up, 5 down); PMID 15878970, 18215306
- PTEN (phosphatase and tensin homolog): ExTRI2 (1 up, 5 down); PMID 25216078, 20733006, 12869565, 27391443, 21172343, 16740687, 23533633
- PTH1R: ExTRI2; PMID 11038178
- PTP4A3: ExTRI2; PMID 27698077, 23691193
- PTPA: ExTRI2 (0 up, 2 down); PMID 21784851, 23796501
- PTPRF: ExTRI2; PMID 17803936
- RAD17: ExTRI2; PMID 24634213
- RAPSN: ExTRI2; PMID 16280586
- RB1: ExTRI2 (0 up, 2 down); PMID 15084345, 26416968
- RECK: ExTRI2 (0 up, 2 down); PMID 19720143
- RETNLB: ExTRI2; PMID 21220696
- RGS16: ExTRI2 (1 up, 1 down); PMID 12588871
- RHOB: ExTRI2; PMID 14647415
- RIGI (RNA sensor RIG-I): ExTRI2 (0 up, 2 down); PMID 32152220
- RUNX2: ExTRI2 (1 up, 2 down); PMID 35628319, 11038178, 24042587
- RUNX3: ExTRI2 (0 up, 2 down); PMID 22266963
- SCNN1G (sodium channel epithelial 1 subunit gamma): ExTRI2; PMID 15121635
- SIRT2: ExTRI2; PMID 24996174
- SLC1A2: ExTRI2 (1 up, 1 down); PMID 18064044, 30323740
- SLC5A5: ExTRI2; PMID 26472731
- SLC6A4: ExTRI2 (1 up, 1 down); PMID 21992875, 18209475
- SLC9A1: ExTRI2; PMID 30377691
- SLIT2: ExTRI2; PMID 25940608
- SMARCD3: ExTRI2; PMID 36849558
- SOCS2: ExTRI2 (1 up, 1 down); PMID 22090359
- SOD2: ExTRI2 (2 up, 1 down); PMID 19956670, 26543228
- SOX6: ExTRI2 (0 up, 2 down); PMID 18276598
- SPI1: ExTRI2; PMID 25631773
- SQSTM1: ExTRI2; PMID 27872192
- TCF3: ExTRI2; PMID 25631773
- TEC: ExTRI2; PMID 9045937
- TERT: ExTRI2 (1 up, 2 down); PMID 23230144, 26428673, 24550717
- TFPI2: ExTRI2 (0 up, 2 down); PMID 21984372
- TGFBR1: ExTRI2 (1 up, 1 down); PMID 36321807, 30116401
- TJP1: ExTRI2 (0 up, 4 down); PMID 28415724, 21775611, 32487741, 38167009, 25470344
- TLR2 (toll like receptor 2): ExTRI2 (0 up, 3 down); PMID 16115866
- TNFSF11: ExTRI2 (1 up, 1 down); PMID 25894998, 28589412, 24337540
- TOM1L1: ExTRI2 (1 up, 1 down); PMID 26899482, 11711534
- TP53BP2: ExTRI2; PMID 23671128
- TPM1: ExTRI2; PMID 10208425
- TRAF6: ExTRI2; PMID 37994992, 37977223
- TRPM7: ExTRI2; PMID 26164719
- TXN: ExTRI2 (0 up, 3 down); PMID 27613835
- TYR: ExTRI2; PMID 30816523
- TYRP1: ExTRI2; PMID 30816523
- VHL: ExTRI2 (0 up, 2 down); PMID 21212839, 28851829
- WNK4: ExTRI2 (0 up, 2 down); PMID 25805816, 19706464
- XRCC6: ExTRI2; PMID 27998981
- ZHX2: ExTRI2; PMID 9350056, 1888699, 22960170

Targets with no sign in the literature, given a positive sign by the database's default rules (185):
- VSIG2 (V-set and immunoglobulin domain containing 2): ExTRI2; PMID 28589412
- DAB2: ExTRI2; PMID 33557943
- RHBG: ExTRI2; PMID 18635543
- SPTAN1: ExTRI2; PMID 16945920
- CRIPTO3: ExTRI2; PMID 16193101
- PRMT5: ExTRI2; PMID 32759981
- PRRT2: ExTRI2; PMID 17956757
- CD40LG: ExTRI2; PMID 18426606
- TNS3: ExTRI2; PMID 19732724, 19732716
- BCL2A1: ExTRI2; PMID 32997514
- QKI: ExTRI2; PMID 12682013
- IL9: ExTRI2; PMID 1879298
- LDHB: ExTRI2; PMID 18814027
- CD59: ExTRI2; PMID 12219031
- RAB34: ExTRI2; PMID 29622794
- KIT: ExTRI2; PMID 12878163, 16442778, 29686302
- AGAP4: ExTRI2; PMID 21352810, 9819391
- SH3BP2: ExTRI2; PMID 17306257
- BMP1: ExTRI2; PMID 21725358
- OAT: ExTRI2; PMID 33412331
- ENG: ExTRI2; PMID 25070888
- FSHB: ExTRI2; PMID 15888929
- PDCD6IP: ExTRI2; PMID 34688656
- PLEKHG2 (pleckstrin homology and RhoGEF domain containing G2): ExTRI2; PMID 24378532, 35031323
- PEPD: ExTRI2; PMID 15661571
- INCENP: ExTRI2; PMID 36988705
- KCNQ2: ExTRI2; PMID 26275828
- SLC51A (solute carrier family 51 member A): ExTRI2; PMID 23656455
- MYH9: ExTRI2; PMID 25635050
- GPHA2: ExTRI2; PMID 29118027, 32997514
- ICAM4: ExTRI2; PMID 26007235
- KRT15: ExTRI2; PMID 18985015
- CDK1: ExTRI2; PMID 9288116, 7558590
- HK1: ExTRI2; PMID 11870880
- DOK6: ExTRI2; PMID 15286081
- ERCC1: ExTRI2; PMID 25843419
- DAPK1: ExTRI2; PMID 17803936
- AFAP1: ExTRI2; PMID 9619827, 10380016, 11641786, 31086663
- MAP3K4: ExTRI2; PMID 23085457
- CCNL2: ExTRI2; PMID 15777850
- PIM1 (Pim-1 proto-oncogene, serine/threonine kinase): ExTRI2; PMID 21890685
- DBNL: ExTRI2; PMID 9891087
- MAPT: ExTRI2; PMID 37977223, 14999081
- PRKAA2: ExTRI2; PMID 35647611
- IKBKG: ExTRI2; PMID 35830762
- STC1: ExTRI2; PMID 19706513
- KHDRBS2: ExTRI2; PMID 10077576, 12549823
- FGFR4: ExTRI2; PMID 33794926
- ITCH: ExTRI2; PMID 26613292
- MVP: ExTRI2; PMID 16441665
- WBP2: ExTRI2; PMID 21642474
- INPPL1: ExTRI2; PMID 12235291
- P2RY12: ExTRI2; PMID 33353544
- FOXO3: ExTRI2; PMID 26061184, 35830762
- ADRA1B: ExTRI2; PMID 18257749
- ARAP3: ExTRI2; PMID 21076469
- TIAM1: ExTRI2; PMID 12810717, 19285946
- GRIK2: ExTRI2; PMID 25201974
- OSTF1: ExTRI2; PMID 15135048
- IL2: ExTRI2; PMID 27895176
- RBL2: ExTRI2; PMID 8070403
- APBA1: ExTRI2; PMID 26865271
- VCL: ExTRI2; PMID 9844106, 6402662
- KHDRBS1: ExTRI2; PMID 7537265, 12370808, 9192847, 16045742, 26478515, 11360191, 15619005, 25874492 and 1 more
- MEGF10: ExTRI2; PMID 23954233
- ECM1: ExTRI2; PMID 1851549
- BAIAP2: ExTRI2; PMID 35830762
- MTSS1: ExTRI2; PMID 17224454
- KISS1: ExTRI2; PMID 8944003
- AGO2: ExTRI2; PMID 31981897
- SYNM: ExTRI2; PMID 3526330
- UBAP2L: ExTRI2; PMID 18698806
- TIMP2: ExTRI2; PMID 37243593, 36291151
- SLC8A1: ExTRI2; PMID 23195071
- SH3PXD2B: ExTRI2; PMID 20943948
- CYP3A4: ExTRI2; PMID 26902414
- ROCK2 (Rho associated coiled-coil containing protein kinase 2): ExTRI2; PMID 24703874
- LAMTOR1: ExTRI2; PMID 34604241
- KLK2: ExTRI2; PMID 12124798
- ANPEP: ExTRI2; PMID 23997214
- KRT1: ExTRI2; PMID 11870880
- TAMALIN: ExTRI2; PMID 15173175
- KCNQ3: ExTRI2; PMID 26275828
- AURKB: ExTRI2; PMID 36988705
- ADORA2A: ExTRI2; PMID 10585422
- TIMELESS: ExTRI2; PMID 23266470, 21359199
- PLSCR1: ExTRI2; PMID 15308695
- CLNK: ExTRI2; PMID 12681493
- LTA: ExTRI2; PMID 10353598, 7627556
- RPS6KA2: ExTRI2; PMID 10636870
- GNAS: ExTRI2; PMID 7681147, 7530445
- CLEC2D: ExTRI2; PMID 20415786
- SDHA: ExTRI2; PMID 22823520
- AKAP1 (A-kinase anchoring protein 1): ExTRI2; PMID 16251349, 33412331
- ATG9A: ExTRI2; PMID 27934868
- DGKG: ExTRI2; PMID 35830762
- CDK20: ExTRI2; PMID 12624098
- AP2B1 (adaptor related protein complex 2 subunit beta 1): ExTRI2; PMID 17456551
- CA2: ExTRI2; PMID 10860835
- WASF1: ExTRI2; PMID 16317717, 15572128
- FCGR2A: ExTRI2; PMID 8405229
- SCN10A: ExTRI2; PMID 25577147
- LCP1: ExTRI2; PMID 34572081
- NGFR: ExTRI2; PMID 1281304
- FABP7: ExTRI2; PMID 20111703
- RABGEF1: ExTRI2; PMID 21632882
- HMGCS1: ExTRI2; PMID 34444698
- HK2: ExTRI2; PMID 28054552
- MARCKS: ExTRI2; PMID 21074588
- CDC25A: ExTRI2; PMID 20926745
- KCNH1: ExTRI2; PMID 24587194
- GRIN2C: ExTRI2; PMID 15236860
- C1QBP: ExTRI2; PMID 9581870
- ITGB3: ExTRI2; PMID 23955631
- DOK3: ExTRI2; PMID 17290227
- CACNA1A: ExTRI2; PMID 24688019
- CLU: ExTRI2; PMID 15689620
- SYNGR2: ExTRI2; PMID 9446595
- SDC2: ExTRI2; PMID 15823555
- CEACAM6: ExTRI2; PMID 15173012
- CAPG: ExTRI2; PMID 9013885
- DCBLD2: ExTRI2; PMID 23770091
- HMGA2 (high mobility group AT-hook 2): ExTRI2; PMID 26695438
- ROR2: ExTRI2; PMID 23142633
- ELMO1: ExTRI2; PMID 26205662, 15952790
- PLEC: ExTRI2; PMID 28576497
- NPHS1: ExTRI2; PMID 12668668
- VASP: ExTRI2; PMID 19996090
- MED28: ExTRI2; PMID 16964398
- GJA5: ExTRI2; PMID 18649183
- SDC1: ExTRI2; PMID 29109268
- ETFB: ExTRI2; PMID 33412331
- RACK1: ExTRI2; PMID 12400005
- PPARGC1A: ExTRI2; PMID 17116659
- ATP2B4: ExTRI2; PMID 9182531
- GAK: ExTRI2; PMID 28135906
- P2RY2: ExTRI2; PMID 19900397
- KDELR1: ExTRI2; PMID 12975382
- TRPV6: ExTRI2; PMID 17197020
- MEF2A: ExTRI2; PMID 18448675
- ACO2: ExTRI2; PMID 33412331
- IGKV7-3: ExTRI2; PMID 30462575
- LRP1: ExTRI2; PMID 11854295
- SMYD3 (SET and MYND domain containing 3): ExTRI2; PMID 26695438
- UCP2: ExTRI2; PMID 24642125
- TUBB3: ExTRI2; PMID 35631517
- ABI1: ExTRI2; PMID 35293964
- LCP2: ExTRI2; PMID 19996090
- ALDH1A3: ExTRI2; PMID 17526768
- NFATC2: ExTRI2; PMID 21890685
- TNFSF10: ExTRI2; PMID 10502402, 23085457
- BRCA1: ExTRI2; PMID 16489025, 25843419
- FRK: ExTRI2; PMID 28787438, 32082487, 21670084
- TRIP6: ExTRI2; PMID 20547766
- S1PR1: ExTRI2; PMID 18063572
- CCKBR: ExTRI2; PMID 16079138
- SKAP2: ExTRI2; PMID 11063873, 16135797, 23161539, 12893833
- ASAP1: ExTRI2; PMID 21352810, 17893324
- GJA3: ExTRI2; PMID 23505521
- SREBF1: ExTRI2; PMID 31976003
- LPIN1: ExTRI2; PMID 33553613
- LMTK1: ExTRI2; PMID 24589855
- THRB: ExTRI2; PMID 6551908, 25275301
- ARHGAP17: ExTRI2; PMID 24703939
- PKD1: ExTRI2; PMID 17804414, 21126580, 10362514
- FLOT1: ExTRI2; PMID 24983503
- CALR: ExTRI2; PMID 17389592
- EZH2: ExTRI2; PMID 35927718
- DSG3: ExTRI2; PMID 26115704
- DOK4: ExTRI2; PMID 14963042
- DOCK2: ExTRI2; PMID 18662984
- GAPDH: ExTRI2; PMID 17488287
- CYP24A1: ExTRI2; PMID 31868234
- GIT2: ExTRI2; PMID 16000375
- APBB1IP: ExTRI2; PMID 33275877
- FLT3: ExTRI2; PMID 16684964
- MYLK3: ExTRI2; PMID 11113114
- POU5F1: ExTRI2; PMID 35927718, 19223540
- NECTIN2: ExTRI2; PMID 35985690
- RAB7B: ExTRI2; PMID 28336235
- FUBP1: ExTRI2; PMID 18698806
- MAPKAPK5: ExTRI2; PMID 26042227
- HCN2: ExTRI2; PMID 16079136
- ERG: ExTRI2; PMID 23728339
- NDUFV2: ExTRI2; PMID 22823520
